Ortholog: sulfur carrier protein
KEGG ortholog K03154
Symbol: thiS

[Pathways]
Sulfur relay system (map04122)

[Modules]
Thiamine biosynthesis, prokaryotes, AIR (+ DXP/tyrosine) => TMP/TPP (M00127)
Thiamine biosynthesis, prokaryotes, AIR (+ DXP/glycine) => TMP/TPP (M00895)

[Genes in model organisms]
Escherichia coli K-12 MG1655: thiS
Bacillus subtilis subsp. subtilis 168: thiS
Mycobacterium tuberculosis H37Rv: thiS
Pseudomonas aeruginosa PAO1: PA0380
Synechocystis sp. PCC 6803: ycf40

[Cross-references]
COG: COG2104

[References]
Taylor SV et al. Thiamin biosynthesis in Escherichia coli. Identification of ThiS thiocarboxylate as the immediate sulfur donor in the thiazole formation. J Biol Chem 273:16555-60 (1998) PMID:9632726
